IL17D (interleukin 17D)
Signalling relations curated in SPIKE. Organism: Homo sapiens.

Upstream: MYC activates (+) IL17D by transcription regulation. MYC putative target genes [Zeller 2006, PMID 17093053]